One subsystem of iECDH1ME8569_1439, a genome-scale metabolic model of Escherichia coli DH1: 1 reaction and 1 gene.
The model file names no subsystems; reactions are grouped by the subsystem or pathway that their identifiers have in BiGG, VMH, KEGG or MetaCyc, so a group may be only a fragment of its pathway.

1. Superoxide dismutase, EC 1.15.1.1
   2 H+ + 2 Superoxide anion => Hydrogen peroxide + O2  (periplasm)
   Genes: sodC Closed in the default model.

Subsystem: superoxide radicals degradation